MNXR207320: reaction in the MetaNetX namespace

Reaction: (S)-carnitine [side 1] + (9Z)-octadecenoate [side 2] = (S)-carnitine [side 2] + (9Z)-octadecenoate [side 1]
Mass and charge balanced. Transport between compartments.
Compounds:
- (S)-carnitine (MNXM1105736; chebi:11060), C7H15NO3, charge 0, SMILES C[N+](C)(C)C[C@@H](O)CC(=O)[O-]
- (9Z)-octadecenoate (MNXM1364393; chebi:30823), C18H33O2, charge -1, SMILES CCCCCCCC/C=C\CCCCCCCC(=O)[O-]

The same reaction in each source database:
- VMH r2509: L-Carnitine [endoplasmic reticulum] + octadecenoate (n-C18:1) [cytosol] => L-Carnitine [cytosol] + octadecenoate (n-C18:1) [endoplasmic reticulum]
